MNXR176310: RXN-12204.c

Reaction: ATP + a 6-phosphogluco-amylopectin + H2O = a 6-phosphogluco-3-phosphogluco-amylopectin + AMP + phosphate
Not balanced or not checked.
Compounds:
- ATP (MNXM3; chebi:30616), C10H12N5O13P3, charge -4, SMILES NC1=NC=NC2=C1N=CN2[C@@H]1O[C@H](COP(=O)([O-])OP(=O)([O-])OP(=O)([O-])[O-])[C@@H](O)[C@H]1O
- a 6-phosphogluco-amylopectin (MNXM5573; metacycM:6-Phosphogluco-Amylopectins)
- H2O (WATER; mnx:WATER), H2O, charge 0, SMILES [H]O[H]
- a 6-phosphogluco-3-phosphogluco-amylopectin (MNXM6954; metacycM:6-Phosphoglc-3-Phosphoglc-Amylopectins)
- AMP (MNXM728294; chebi:456215), C10H12N5O7P, charge -2, SMILES NC1=NC=NC2=C1N=CN2[C@@H]1O[C@H](COP(=O)([O-])[O-])[C@@H](O)[C@H]1O
- phosphate (MNXM9; chebi:43474), HO4P, charge -2, SMILES [H]OP(=O)([O-])[O-]
EC numbers: 2.7.9.5 (phosphoglucan, water dikinase)

The same reaction in each source database:
- ModelSEED rxn22526 (RXN-12204.c): H2O + ATP + 6-Phosphogluco-Amylopectins = Phosphate + AMP + 6-Phosphoglc-3-Phosphoglc-Amylopectins
- ModelSEED rxn22527 (RXN-12204.d): H2O + ATP + 6-Phosphogluco-Amylopectins = Phosphate + AMP + 6-Phosphoglc-3-Phosphoglc-Amylopectins
